A compound

[Properties]
- Formula: C16H10O6
- Exact mass: 298.0477
- Mol weight: 298.25

[Classification]
- Lipids > PK  Polyketides > PK12 Flavonoids > PK1205 Isoflavonoids
- Phytochemical compounds > Flavonoids > Isoflavonoids > Isoflavones

The compound described above: Irilone
KEGG compound C10467

[Cross-references]
- CAS: 41653-81-0
- PubChem: 12650
- ChEBI: 5970
- LIPIDMAPS: LMPK12050383
- KNApSAcK: C00002539
- J-GLOBAL: J17.624I
